leucine-rich repeat and fibronectin type-III domain-containing protein 2
KEGG ortholog K16355
Symbol: LRFN2, SALM1

## Functional classification
* KEGG Orthology (KO) > Brite Hierarchies > Protein families: signaling and cellular processes > Cell adhesion molecules
* KEGG Orthology (KO) > Brite Hierarchies > Protein families: signaling and cellular processes > Domain-containing proteins not elsewhere classified
* Cell adhesion molecules > Immunoglobulin superfamily > SALM family
* Domain-containing proteins not elsewhere classified > Fibronectin (FN) domain-containing proteins > Fibronectin type III domain-containing proteins

## Genes in model organisms
* Homo sapiens (human): LRFN2
* Mus musculus (house mouse): Lrfn2
* Rattus norvegicus (rat): Lrfn2
* Danio rerio (zebrafish): lrfn4a, 110437730, lrfn2b, 797812

## References
* Wang CY et al. A novel family of adhesion-like molecules that interacts with the NMDA receptor. J Neurosci 26:2174-83 (2006) PMID:16495444
